Adenosylcobalamin biosynthesis in Clostridium botulinum (strain Kyoto / Type A2)

Class: Cofactor biosynthesis

Member: Cobyric acid synthase, gene cobQ (CLM_1061), UniProt C1FVB2
  Function: Catalyzes amidations at positions B, D, E, and G on adenosylcobyrinic A,C-diamide. NH(2) groups are provided by glutamine, and one molecule of ATP is hydrogenolyzed for each amidation.
  Evidence for the pathway: by sequence model

Sub-pathway: cob(II)yrinate a,c-diamide from sirohydrochlorin (anaerobic route)
Step 6 of 10: Cobalt-precorrin-5B C(1)-methyltransferase, gene cbiD (CLM_1086), UniProt C1FVD5, EC 2.1.1.195
  Co-precorrin-5B + S-adenosyl-L-methionine = Co-precorrin-6A + S-adenosyl-L-homocysteine [RHEA:26285]
  Function: Catalyzes the methylation of C-1 in cobalt-precorrin-5B to form cobalt-precorrin-6A.
  Evidence for the pathway: by sequence model

Sub-pathway: adenosylcobalamin from cob(II)yrinate a,c-diamide
Step 7 of 7: Adenosylcobinamide-GDP ribazoletransferase, gene cobS (CLM_0963), UniProt C1FUP2, EC 2.7.8.26
  alpha-ribazole + adenosylcob(III)inamide-GDP = adenosylcob(III)alamin + GMP + H(+) [RHEA:16049]
  alpha-ribazole 5'-phosphate + adenosylcob(III)inamide-GDP = adenosylcob(III)alamin 5'-phosphate + GMP + H(+) [RHEA:23560]
  Cofactors: Mg(2+)
  Location: Cell membrane; Multi-pass membrane protein
  Function: Joins adenosylcobinamide-GDP and alpha-ribazole to generate adenosylcobalamin (Ado-cobalamin). Also synthesizes adenosylcobalamin 5'-phosphate from adenosylcobinamide-GDP and alpha-ribazole 5'-phosphate.
  Evidence for the pathway: by sequence model
